phenylphenalenone biosynthesis

Source: MetaCyc pathway diagram

Identifier: PWY-6438

Processes:
1. malonyl-CoA + H+ + 4-coumaroyl-CoA => CO2 + coenzyme A + 4-coumaroylacetyl-CoA
   catalysed by: p-coumaroyl-diketide-CoA synthase; DCS
2. 4-coumaroylacetyl-CoA => 4-coumaroyl-diketide + coenzyme A
3. H+ + 4-coumaroyl-diketide + (E)-cinnamoyl-CoA => (1E,6E)-1-(4-hydroxyphenyl)-7-phenylhepta-1,6-diene-3,5-dione + coenzyme A + CO2
4. (1E,6E)-1-(4-hydroxyphenyl)-7-phenylhepta-1,6-diene-3,5-dione + 2 A(H2) => 2 A + (4E,6E)-1-(4-hydroxyphenyl)-7-phenylhepta-4,6-dien-3-one + H2O
5. (4E,6E)-1-(4-hydroxyphenyl)-7-phenylhepta-4,6-dien-3-one => 1-phenyl-7-(3,4-dihydroxyphenyl)-hepta-1,3-dien-5-one
6. 1-phenyl-7-(3,4-dihydroxyphenyl)-hepta-1,3-dien-5-one => lachnanthocarpone
7. lachnanthocarpone => anigorufone
8. anigorufone => methoxyanigorufone
